A human disease entry

[Pathogens]
  Pseudomonas aeruginosa

The disease described above: Multidrug-resistant Pseudomonas aeruginosa infection
KEGG disease H00313
Category: Bacterial infectious disease

Pseudomonas aeruginosa is an opportunistic pathogen that may cause severe invasive diseases in critically ill patients. In the 21st century, when the life expectancy of highly susceptible immunocompromised groups has been extended in most countries, P. aeruginosa plays an increasingly prominent role in hospital infections. This organism shows a remarkable capacity to resist antibiotics, either intrinsically (because of constitutive expression of beta-lactamases and efflux pumps, combined with low permeability of the outer-membrane) or following acquisition of resistance genes (e.g., genes for beta-lactamases, or enzymes inactivating aminoglycosides or modifying their target), over-expression of efflux pumps, decreased expression of porins, or mutations in quinolone targets. These mechanisms mediate the multidrug-resistant (MDR) phenotype in P. aeruginosa.

[Classification]
  Human diseases in ICD-11 classification > 21 Symptoms, signs or clinical findings, not elsewhere classified > General symptoms, signs or clinical findings > Finding of microorganism resistant to antimicrobial drugs > MG50  Finding of gram negative bacteria resistant to antimicrobial drugs
  Genome-based classification of infectious diseases > Bacterial infections > Infections caused by other gamma proteobacteria
  Infectious diseases by law in Japan [br08406.html]

[Comment]
  P. aeruginosa genes containing mutations:
  nalC [KO:K18130]
  nalD [KO:K18135]

[Cross-references]
  ICD-11: MG50.8
  MeSH: D011552

[References]
  Hirsch EB and Tam VH. Impact of multidrug-resistant Pseudomonas aeruginosa infection on patient outcomes. Expert Rev Pharmacoecon Outcomes Res 10:441-51 (2010) doi:10.1586/erp.10.49
  Mesaros N et al. Pseudomonas aeruginosa: resistance and therapeutic options at the turn of the new millennium. Clin Microbiol Infect 13:560-78 (2007) doi:10.1111/j.1469-0691.2007.01681.x
  Morita Y et al. Responses of Pseudomonas aeruginosa to antimicrobials. Front Microbiol 4:422 (2014) doi:10.3389/fmicb.2013.00422
  Roy PH et al. Complete genome sequence of the multiresistant taxonomic outlier Pseudomonas aeruginosa PA7. PLoS One 5:e8842 (2010) PMID:20107499 [pathogen]
  Miyoshi-Akiyama T et al. Complete genome sequence of highly multidrug-resistant Pseudomonas aeruginosa NCGM2.S1, a representative strain of a cluster endemic to Japan. J Bacteriol 193:7010 (2011) PMID:22123763 [pathogen]
  Jeukens J et al. Complete Genome Sequence of Persistent Cystic Fibrosis Isolate Pseudomonas aeruginosa Strain RP73. Genome Announc 1:e00568-13 (2013) PMID:23908295 [pathogen]
  Nakamura I et al. New options of antibiotic combination therapy for multidrug-resistant Pseudomonas aeruginosa. Eur J Clin Microbiol Infect Dis 34:83-7 (2015) PMID:25070493 [drug]
  Quale J et al. Interplay of efflux system, ampC, and oprD expression in carbapenem resistance of Pseudomonas aeruginosa clinical isolates. Antimicrob Agents Chemother 50:1633-41 (2006) PMID:16641429 [comment]
